3,4-Dichloro-N-methyl-N-(2-(1-pyrrolidinyl)-cyclohexyl)-benzeneacetamide, (trans)-Isomer
Rattus norvegicus, Comparative Toxicogenomics Database, MeSH D019900

Effects on cell and tissue processes:
- 3,4-Dichloro-N-methyl-N-(2-(1-pyrrolidinyl)-cyclohexyl)-benzeneacetamide, (trans)-Isomer results in increased positive regulation of urine volume (PMID 1356599)
- 3,4-Dichloro-N-methyl-N-(2-(1-pyrrolidinyl)-cyclohexyl)-benzeneacetamide, (trans)-Isomer results in increased positive regulation of urine volume, in Urine (PMID 1685782, 2558758, 8968362)
- 3,4-Dichloro-N-methyl-N-(2-(1-pyrrolidinyl)-cyclohexyl)-benzeneacetamide, (trans)-Isomer results in increased positive regulation of urine volume, in Kidney (PMID 16184376)
- 7-hydroxy-N-(1-((4-(3-hydroxyphenyl)-3,4-dimethyl-1-piperidinyl)methyl)-2-methylpropyl)-1,2,3,4-tetrahydro-3-isoquinolinecarboxamide inhibits the reaction [3,4-Dichloro-N-methyl-N-(2-(1-pyrrolidinyl)-cyclohexyl)-benzeneacetamide, (trans)-Isomer results in increased positive regulation of urine volume], in Kidney (PMID 16184376)
- dapiprazole inhibits the reaction [3,4-Dichloro-N-methyl-N-(2-(1-pyrrolidinyl)-cyclohexyl)-benzeneacetamide, (trans)-Isomer results in increased positive regulation of urine volume] (PMID 1356599)
- dapiprazole inhibits the reaction [3,4-Dichloro-N-methyl-N-(2-(1-pyrrolidinyl)-cyclohexyl)-benzeneacetamide, (trans)-Isomer results in increased positive regulation of urine volume], in Urine (PMID 1685782)
- [Morphine co-treated with dapiprazole] inhibits the reaction [3,4-Dichloro-N-methyl-N-(2-(1-pyrrolidinyl)-cyclohexyl)-benzeneacetamide, (trans)-Isomer results in increased positive regulation of urine volume] (PMID 1356599)
- [Naloxone co-treated with dapiprazole] inhibits the reaction [3,4-Dichloro-N-methyl-N-(2-(1-pyrrolidinyl)-cyclohexyl)-benzeneacetamide, (trans)-Isomer results in increased positive regulation of urine volume] (PMID 1356599)
- Naloxone inhibits the reaction [3,4-Dichloro-N-methyl-N-(2-(1-pyrrolidinyl)-cyclohexyl)-benzeneacetamide, (trans)-Isomer results in increased positive regulation of urine volume], in Urine (PMID 1685782, 2558758)
